MNXR202028: reaction in the MetaNetX namespace

Reaction: L-alanine [side 1] + 2-aminoisobutanoate [side 2] = L-alanine [side 2] + 2-aminoisobutanoate [side 1]
Mass and charge balanced. Transport between compartments.
Compounds:
- L-alanine (MNXM1105732; chebi:57972), C3H7NO2, charge 0, SMILES C[C@H]([NH3+])C(=O)[O-]
- 2-aminoisobutanoate (MNXM34885; chebi:193090), C4H9NO2, charge 0, SMILES CC(C)([NH3+])C(=O)[O-]

The same reaction in each source database:
- Rhea 74063: 2-aminoisobutanoate(out) + L-alanine(in) = 2-aminoisobutanoate(in) + L-alanine(out)
